A KEGG ortholog group

Pathways
* Two-component system (map02020)

Functional classification
* KEGG Orthology (KO) > Brite Hierarchies > Protein families: signaling and cellular processes > Two-component system
* Two-component system > NtrC family > KinB-AlgB (alginate production)

Name of this ortholog: two-component system, NtrC family, response regulator AlgB
KEGG ortholog K11384
Symbol: algB

Genes in model organisms
* Pseudomonas aeruginosa PAO1: algB

Cross-references
* COG: COG2204
* GO: 0000156

References
* Ma S et al. Identification of the histidine protein kinase KinB in Pseudomonas aeruginosa and its phosphorylation of the alginate regulator algB. J Biol Chem 272:17952-60 (1997) PMID:9218420
* Leech AJ et al. The NtrC family regulator AlgB, which controls alginate biosynthesis in mucoid Pseudomonas aeruginosa, binds directly to the algD promoter. J Bacteriol 190:581-9 (2008) doi:10.1128/JB.01307-07
